yviA
Bacillus subtilis 168, DBTBS 4.1

Genes
Genes Synonyms Direction Genome position Function COG ID
yviA sacU - 3643664..3644509 COG1307S

Operon evidence: Genome analysis
Reference: Londono-Vallejo JA & Dubnau D (1993)

Promoters

No Data

Terminator

Terminator sequence Absolute position Position from stop codon Free energy [kcal/mol] Downstream of
CCAAATCTCCGTTTTTAGAGCGGAGATTTTTTTATATTCTT
     >>>>>>>>>   <<<<<<<<<
3643636..3643656
8..28
-13.5
yviA
